MNXR157683: Galactolipid galactosyltransferase(18:1(9Z)/16:2(9Z,12Z))

Reaction: 1,2-Diacyl-sn-glycerol(20:5(5Z,8Z,11Z,14Z,17Z)/16:2(9Z,12Z)) + Digalactosyl-diacylglycerol(18:1(9Z)/16:2(9Z,12Z)) = 1,2-Diacyl-3-O-galactosyl-sn-glycerol(18:1(9Z)/16:2(9Z,12Z)) + 1,2-Diacyl-3-O-galactosyl-sn-glycerol(20:5(5Z,8Z,11Z,14Z,17Z)/16:2(9Z,12Z))
Not balanced or not checked.
Compounds:
- 1,2-Diacyl-sn-glycerol(20:5(5Z,8Z,11Z,14Z,17Z)/16:2(9Z,12Z)) (MNXM1091565; biggM:12dgr205n3162n4)
- Digalactosyl-diacylglycerol(18:1(9Z)/16:2(9Z,12Z)) (MNXM1092841; biggM:dgdg1819Z162n4)
- 1,2-Diacyl-3-O-galactosyl-sn-glycerol(18:1(9Z)/16:2(9Z,12Z)) (MNXM1093374; biggM:mgdg1819Z162n4)
- 1,2-Diacyl-3-O-galactosyl-sn-glycerol(20:5(5Z,8Z,11Z,14Z,17Z)/16:2(9Z,12Z)) (MNXM1093379; biggM:mgdg205n3162n4)

The same reaction in each source database:
- BiGG GGGT_OLE_HDDE_12_h (Galactolipid galactosyltransferase(18:1(9Z)/16:2(9Z,12Z))): Digalactosyl-diacylglycerol(18:1(9Z)/16:2(9Z,12Z)) + 1,2-Diacyl-sn-glycerol(20:5(5Z,8Z,11Z,14Z,17Z)/16:2(9Z,12Z)) = 1,2-Diacyl-3-O-galactosyl-sn-glycerol(18:1(9Z)/16:2(9Z,12Z)) + 1,2-Diacyl-3-O-galactosyl-sn-glycerol(20:5(5Z,8Z,11Z,14Z,17Z)/16:2(9Z,12Z))
